# GIMAP6
Organism: Homo sapiens
Identifier: Q6P9H5
Protein name: GTPase IMAP family member 6

Regulation collected from pathway and interaction resources:
1. FOXP3 (Forkhead box protein P3) regulates transcription of GIMAP6 [HTRIdb; PMID 20554955]

Intercellular roles and location: intracellular